One subsystem of Curated model of A. baumannii AYE (BioModels MODEL2406250007), a genome-scale metabolic model of Acinetobacter baumannii AYE: 1 reaction and 24 genes.

1. PENDECACID
   ATP + 7 CoA + 6 FAD + 6 NAD+ + Pentadecanoic acid => 6 Acetyl-CoA + AMP + 6 FADH2 + 6 NADH + Propanoyl-CoA + Diphosphate  (cytosol)
   Genes: ((ABAYE_RS13165 or ABAYE_RS18250) and ABAYE_RS06170 and (ABAYE_RS02695 or ABAYE_RS06455 or ABAYE_RS13170) and (ABAYE_RS07455 or ABAYE_RS12385 or ABAYE_RS17245) and (ABAYE_RS02955 or ABAYE_RS05085 or ABAYE_RS10550 or ABAYE_RS11580 or ABAYE_RS11650 or ABAYE_RS11685 or ABAYE_RS11945 or ABAYE_RS11950 or ABAYE_RS13155 or ABAYE_RS14225 or ABAYE_RS15890 or ABAYE_RS17245 or ABAYE_RS18685 or ABAYE_RS18690) and ABAYE_RS15425 and ABAYE_RS17250) or (ABAYE_RS15425 and (ABAYE_RS12385 or ABAYE_RS07455 or ABAYE_RS17245) and ABAYE_RS06170 and (ABAYE_RS13165 or ABAYE_RS18250) and (ABAYE_RS06455 or ABAYE_RS02695 or ABAYE_RS13170) and (ABAYE_RS18685 or ABAYE_RS15890 or ABAYE_RS13155 or ABAYE_RS11945 or ABAYE_RS11650 or ABAYE_RS10550 or ABAYE_RS02955 or ABAYE_RS05085 or ABAYE_RS11580 or ABAYE_RS11685 or ABAYE_RS11950 or ABAYE_RS14225 or ABAYE_RS17245 or ABAYE_RS18690) and ABAYE_RS17250)

Genes: ABAYE_RS13165, ABAYE_RS18250, ABAYE_RS06170, ABAYE_RS02695, ABAYE_RS06455, ABAYE_RS13170, ABAYE_RS07455, ABAYE_RS12385, ABAYE_RS17245, ABAYE_RS02955, ABAYE_RS05085, ABAYE_RS10550, ABAYE_RS11580, ABAYE_RS11650, ABAYE_RS11685, ABAYE_RS11945, ABAYE_RS11950, ABAYE_RS13155, ABAYE_RS14225, ABAYE_RS15890, ABAYE_RS18685, ABAYE_RS18690, ABAYE_RS15425, ABAYE_RS17250

Subsystem: Fatty acid metabolism      (pentadecanoic acid; c15:0)